Organism: Nocardia farcinica (strain IFM 10152)

Sub-pathway: dimethylallyl diphosphate from (2E)-4-hydroxy-3-methylbutenyl diphosphate
Step 1 of 1: 4-hydroxy-3-methylbut-2-enyl diphosphate reductase, gene ispH (NFA_47950), UniProt Q5YQ94, EC 1.17.7.4
  isopentenyl diphosphate + 2 oxidized [2Fe-2S]-[ferredoxin] + H2O = (2E)-4-hydroxy-3-methylbut-2-enyl diphosphate + 2 reduced [2Fe-2S]-[ferredoxin] + 2 H(+) [RHEA:24488]
  dimethylallyl diphosphate + 2 oxidized [2Fe-2S]-[ferredoxin] + H2O = (2E)-4-hydroxy-3-methylbut-2-enyl diphosphate + 2 reduced [2Fe-2S]-[ferredoxin] + 2 H(+) [RHEA:24825]
  Cofactors: [4Fe-4S] cluster
  Function: Catalyzes the conversion of 1-hydroxy-2-methyl-2-(E)-butenyl 4-diphosphate (HMBPP) into a mixture of isopentenyl diphosphate (IPP) and dimethylallyl diphosphate (DMAPP). Acts in the terminal step of the DOXP/MEP pathway for isoprenoid precursor biosynthesis.
  Evidence for the pathway: by sequence model

Sub-pathway: dimethylallyl diphosphate from isopentenyl diphosphate
Step 1 of 1: Isopentenyl-diphosphate Delta-isomerase, gene idi (NFA_19790), UniProt Q5YYB6, EC 5.3.3.2
  isopentenyl diphosphate = dimethylallyl diphosphate [RHEA:23284]
  Cofactors: Mg(2+), Mn(2+)
  Location: Cytoplasm
  Function: Catalyzes the 1,3-allylic rearrangement of the homoallylic substrate isopentenyl (IPP) to its highly electrophilic allylic isomer, dimethylallyl diphosphate (DMAPP).
  Evidence for the pathway: by sequence model

Pathway: dimethylallyl diphosphate biosynthesis (isoprenoid biosynthesis) in Nocardia farcinica (strain IFM 10152).
